15-keto-5,8,11,13-eicosatetraenoic acid
Homo sapiens, Comparative Toxicogenomics Database, MeSH C054992

15-keto-5,8,11,13-eicosatetraenoic acid results in increased expression of protein:
- HMOX1, NQO1 (PMID 25450232)

15-keto-5,8,11,13-eicosatetraenoic acid results in decreased activity of protein:
- IKBKB (PMID 25450232)

15-keto-5,8,11,13-eicosatetraenoic acid results in decreased expression of mRNA:
- TNF (PMID 25450232)

Interactions in context:
- [15-keto-5,8,11,13-eicosatetraenoic acid results in decreased activity of IKBKB protein] which results in decreased phosphorylation of NFKBIA protein (PMID 25450232)
- 15-keto-5,8,11,13-eicosatetraenoic acid inhibits the reaction [Lipopolysaccharides results in increased expression of IL1B mRNA] (PMID 25450232)
- 15-keto-5,8,11,13-eicosatetraenoic acid inhibits the reaction [Lipopolysaccharides results in increased expression of IL6 mRNA] (PMID 25450232)
- 15-keto-5,8,11,13-eicosatetraenoic acid inhibits the reaction [Lipopolysaccharides results in increased expression of TNF mRNA] (PMID 25450232)

Effects on cell and tissue processes:
- 15-keto-5,8,11,13-eicosatetraenoic acid promotes the reaction [NFE2L2 protein results in increased positive regulation of cellular response to oxidative stress], in Blood, Monocytes, Cell Line, Tumor (PMID 25450232)
- 15-keto-5,8,11,13-eicosatetraenoic acid inhibits the reaction [TNF protein results in increased positive regulation of NF-kappaB transcription factor activity], in Blood, Monocytes, Cell Line, Tumor (PMID 25450232)
- [Ethacrynic Acid results in decreased glutathionylation of 15-keto-5,8,11,13-eicosatetraenoic acid] inhibits the reaction [TNF protein results in increased positive regulation of NF-kappaB transcription factor activity], in Blood, Monocytes, Cell Line, Tumor (PMID 25450232)
